9-hydroxyellipticine
Homo sapiens, Comparative Toxicogenomics Database, MeSH C008009

Interactions in context:
- [[CYP3A4 protein co-treated with NADP] results in increased oxidation of ellipticine] which results in increased chemical synthesis of 9-hydroxyellipticine (PMID 30914192)
- [CYP3A4 protein co-treated with POR protein co-treated with NADP] results in increased chemical synthesis of 9-hydroxyellipticine (PMID 22390216)
- Protons inhibits the reaction [[[CYP3A4 protein co-treated with NADP] results in increased oxidation of ellipticine] which results in increased chemical synthesis of 9-hydroxyellipticine] (PMID 30914192)
- TOP2A protein affects the susceptibility to 9-hydroxyellipticine (PMID 23293027)
